Target: FBXO17
Organism: Homo sapiens
Identifier: Q96EF6
Protein name: F-box only protein 17

Regulation collected from pathway and interaction resources:
- AR (Androgen receptor) regulates transcription of FBXO17 [HTRIdb; PMID 20610535]
- HIF1A (Hypoxia-inducible factor 1-alpha) regulates transcription of FBXO17 [HTRIdb; PMID 19828020]
- Binding partners, no direction known: CUL1 [HINT, IntAct; PMID 21145461, 33961781]; SKP1 [HINT, HPRD, HuRI, IntAct; PMID 33961781, 10531037, 25416956, 32296183]

Intercellular roles and location: intracellular